ASAP2: pathway-derived functional interactions
Reactome functional interaction network. Organism: Homo sapiens.

- ASAP2 is acted on by [activation] ARF6.
- ASAP2 is functionally linked, without direction, to [same complex] BIN1.